Reactions and enzymes of one metabolic pathway
1. autoinducer 2 = (2R,4S)-2-methyl-2,4-dihydroxydihydrofuran-3-one
   enzyme: no enzyme assigned
   note: natural substrates
   ids: MetaCyc RXN-10015
2. S-adenosyl-L-methionine + demethylated methyl donor = S-adenosyl-L-homocysteine + methylated methyl donor + H+
   enzyme:  (EC 2.1.1)
   note: This is a general reaction describing the transfer of a methyl group from |FRAME: S-ADENOSYLMETHIONINE| to any acceptor. There are many special cases of this reaction which detail the nature of the acceptor.; natural substrates, generic
   ids: MetaCyc RXN-7605
3. (2R,4S)-2-methyl-2,4-dihydroxydihydrofuran-3-one + H2O = (2R,4S)-2-methyl-2,3,3,4-tetrahydroxytetrahydrofuran
   enzyme: no enzyme assigned
   note: natural substrates
   ids: MetaCyc RXN-10017
4. S-adenosyl-L-homocysteine + H2O = S-(5-deoxy-D-ribos-5-yl)-L-homocysteine + adenine
   enzyme: methylthioadenosine nucleosidase (EC 3.2.2.16) [Arabidopsis thaliana MTN1]; aminodeoxyfutalosine nucleosidase (EC 3.2.2.30); adenosylhomocysteine nucleosidase (EC 3.2.2.9) [Escherichia coli K-12 mtnN; Arabidopsis thaliana MTN2; Bacillus subtilis subsp. subtilis str. 168 mtnN]
   note: natural substrates
   ids: KEGG R00194; MetaCyc ADENOSYLHOMOCYSTEINE-NUCLEOSIDASE-RXN; SABIO-RK 740; BRENDA BR19231
5. S-(5-deoxy-D-ribos-5-yl)-L-homocysteine = L-homocysteine + (4S)-4,5-dihydroxypentan-2,3-dione
   enzyme: S-ribosylhomocysteine lyase (EC 4.4.1.21) [Escherichia coli K-12 luxS; Bacillus subtilis subsp. subtilis str. 168 luxS]
   note: natural substrates
   ids: KEGG R01291; MetaCyc RIBOSYLHOMOCYSTEINASE-RXN; SABIO-RK 6873; BRENDA BR48539,BS371157
Gene names in square brackets are Swiss-Prot proteins with that EC number.

Pathway: autoinducer AI-2 biosynthesis I (MetaCyc pathway; reactions matched in BKMS-react)